Pathway: malonyl-CoA biosynthesis
Organism: Pseudomonas aeruginosa (strain LESB58)

Class: Lipid metabolism

Sub-pathway: malonyl-CoA from acetyl-CoA
Step 1 of 1: Acetyl-coenzyme A carboxylase carboxyl transferase subunit alpha, gene accA (PLES_13961), UniProt B7V7U9, EC 2.1.3.15
  N(6)-carboxybiotinyl-L-lysyl-[protein] + acetyl-CoA = N(6)-biotinyl-L-lysyl-[protein] + malonyl-CoA [RHEA:54728]
  Location: Cytoplasm
  Function: Component of the acetyl coenzyme A carboxylase (ACC) complex. First, biotin carboxylase catalyzes the carboxylation of biotin on its carrier protein (BCCP) and then the CO(2) group is transferred by the carboxyltransferase to acetyl-CoA to form malonyl-CoA.
  Evidence for the pathway: by sequence model
